Pyridoxine (INN)
KEGG drug D08454
Also called: Vitamin B6 (TN)

Properties:
  Formula: C8H11NO3
  Exact mass: 169.0739
  Mol weight: 169.18

Efficacy:
  Supplement (vitamin B6)

Classification:
  Anatomical Therapeutic Chemical (ATC) classification > A ALIMENTARY TRACT AND METABOLISM > A11 VITAMINS > A11H OTHER PLAIN VITAMIN PREPARATIONS > A11HA Other plain vitamin preparations > A11HA02 Pyridoxine (vit B6)
  Risk category of Japanese OTC drugs > Third-class OTC drugs > Inorganic and organic chemicals > Pyridoxine hydrochloride

Comment:
  Same as: C00314
  ATC code: A11HA02
  Chemical structure group: DG00128
  Product (DG00128): D02179<JP/US>

Cross-references:
  CAS: 65-23-6
  PubChem: 96025140
  PDB-CCD: UEG[PDBj]
  LigandBox: D08454
  NIKKAJI: J2.356F
